CSF2 (colony stimulating factor 2 (granulocyte-macrophage))
Signalling relations curated in SPIKE. Organism: Homo sapiens.

Upstream: SPI1 activates (+) CSF2 by transcription regulation [Rosmarin 2005, PMID 15676205]
Upstream: AP-1_I activates (+) CSF2 by transcription regulation [Cockerill 1995, PMID 7891702] [Wang 1994, PMID 8289796]
Upstream: NFkB activates (+) CSF2 by transcription regulation [pastore s 2000, PMID 11121152]
Downstream: CSF2 activates (+) CSF2R by physical interaction, acting on CSF2RA [Kaushansky 1989, PMID 2645577] [Niu 1999, PMID 10572088]
Interacts with: CSF2RB [PMID 18692472]